Peptidoglycan biosynthesis in Agrobacterium fabrum (strain C58 / ATCC 33970) (Agrobacterium tumefaciens (strain C58))

Class: Cell wall biogenesis

Member: Alanine racemase, biosynthetic, gene alr (Atu1080), UniProt P58736, EC 5.1.1.1
  L-alanine = D-alanine [RHEA:20249]
  Cofactors: pyridoxal 5'-phosphate
  Function: Catalyzes the interconversion of L-alanine and D-alanine. Provides the D-alanine required for cell wall biosynthesis (By similarity).
Member: D-alanine--D-alanine ligase, gene ddl (Atu2089), UniProt Q8UDN3, EC 6.3.2.4
  2 D-alanine + ATP = D-alanyl-D-alanine + ADP + phosphate + H(+) [RHEA:11224]
  Cofactors: Mg(2+), Mn(2+)
  Location: Cytoplasm
  Function: Cell wall formation.
  Evidence for the pathway: by sequence model
Member: Phospho-N-acetylmuramoyl-pentapeptide-transferase, gene mraY (Atu2097), UniProt Q8UDM5, EC 2.7.8.13
  UDP-N-acetyl-alpha-D-muramoyl-L-alanyl-gamma-D-glutamyl-meso-2,6-diaminopimeloyl-D-alanyl-D-alanine + di-trans,octa-cis-undecaprenyl phosphate = di-trans,octa-cis-undecaprenyl diphospho-N-acetyl-alpha-D-muramoyl-L-alanyl-D-glutamyl-meso-2,6-diaminopimeloyl-D-alanyl-D-alanine + UMP [RHEA:28386]
  Cofactors: Mg(2+)
  Location: Cell inner membrane; Multi-pass membrane protein
  Evidence for the pathway: by sequence model
Member: Biosynthetic peptidoglycan transglycosylase, gene mtgA (Atu2720), UniProt Q8UBX8, EC 2.4.99.28
  [GlcNAc-(1->4)-Mur2Ac(oyl-L-Ala-gamma-D-Glu-L-Lys-D-Ala-D-Ala)](n)-di-trans,octa-cis-undecaprenyl diphosphate + beta-D-GlcNAc-(1->4)-Mur2Ac(oyl-L-Ala-gamma-D-Glu-L-Lys-D-Ala-D-Ala)-di-trans,octa-cis-undecaprenyl diphosphate = [GlcNAc-(1->4)-Mur2Ac(oyl-L-Ala-gamma-D-Glu-L-Lys-D-Ala-D-Ala)](n+1)-di-trans,octa-cis-undecaprenyl diphosphate + di-trans,octa-cis-undecaprenyl diphosphate + H(+) [RHEA:23708]
  Location: Cell inner membrane; Single-pass membrane protein
  Evidence for the pathway: by sequence model
Member: UDP-N-acetylglucosamine 1-carboxyvinyltransferase, gene murA (Atu0539), UniProt Q8UHW9, EC 2.5.1.7
  phosphoenolpyruvate + UDP-N-acetyl-alpha-D-glucosamine = UDP-N-acetyl-3-O-(1-carboxyvinyl)-alpha-D-glucosamine + phosphate [RHEA:18681]
  Location: Cytoplasm
  Evidence for the pathway: by sequence model
Member: UDP-N-acetylenolpyruvoylglucosamine reductase, gene murB (Atu2092), UniProt Q8UDN0, EC 1.3.1.98
  UDP-N-acetyl-alpha-D-muramate + NADP(+) = UDP-N-acetyl-3-O-(1-carboxyvinyl)-alpha-D-glucosamine + NADPH + H(+) [RHEA:12248]
  Cofactors: FAD
  Location: Cytoplasm
  Evidence for the pathway: by sequence model
Member: UDP-N-acetylmuramate--L-alanine ligase, gene murC (Atu2093), UniProt Q8UDM9, EC 6.3.2.8
  UDP-N-acetyl-alpha-D-muramate + L-alanine + ATP = UDP-N-acetyl-alpha-D-muramoyl-L-alanine + ADP + phosphate + H(+) [RHEA:23372]
  Location: Cytoplasm
  Function: Cell wall formation.
  Evidence for the pathway: by sequence model
Member: UDP-N-acetylmuramoylalanine--D-glutamate ligase, gene murD (Atu2096), UniProt Q8UDM6, EC 6.3.2.9
  UDP-N-acetyl-alpha-D-muramoyl-L-alanine + D-glutamate + ATP = UDP-N-acetyl-alpha-D-muramoyl-L-alanyl-D-glutamate + ADP + phosphate + H(+) [RHEA:16429]
  Location: Cytoplasm
  Function: Cell wall formation. Catalyzes the addition of glutamate to the nucleotide precursor UDP-N-acetylmuramoyl-L-alanine (UMA).
  Evidence for the pathway: by sequence model
Member: UDP-N-acetylmuramoyl-L-alanyl-D-glutamate--2,6-diaminopimelate ligase, gene murE (Atu2099), UniProt Q8UDM3, EC 6.3.2.13
  UDP-N-acetyl-alpha-D-muramoyl-L-alanyl-D-glutamate + meso-2,6-diaminopimelate + ATP = UDP-N-acetyl-alpha-D-muramoyl-L-alanyl-gamma-D-glutamyl-meso-2,6-diaminopimelate + ADP + phosphate + H(+) [RHEA:23676]
  Cofactors: Mg(2+)
  Location: Cytoplasm
  Function: Catalyzes the addition of meso-diaminopimelic acid to the nucleotide precursor UDP-N-acetylmuramoyl-L-alanyl-D-glutamate (UMAG) in the biosynthesis of bacterial cell-wall peptidoglycan.
  Evidence for the pathway: by sequence model
Member: UDP-N-acetylglucosamine--N-acetylmuramyl-(pentapeptide) pyrophosphoryl-undecaprenol N-acetylglucosamine transferase, gene murG (Atu2094), UniProt Q8UDM8, EC 2.4.1.227
  di-trans,octa-cis-undecaprenyl diphospho-N-acetyl-alpha-D-muramoyl-L-alanyl-D-glutamyl-meso-2,6-diaminopimeloyl-D-alanyl-D-alanine + UDP-N-acetyl-alpha-D-glucosamine = di-trans,octa-cis-undecaprenyl diphospho-[N-acetyl-alpha-D-glucosaminyl-(1->4)]-N-acetyl-alpha-D-muramoyl-L-alanyl-D-glutamyl-meso-2,6-diaminopimeloyl-D-alanyl-D-alanine + UDP + H(+) [RHEA:31227]
  Location: Cell inner membrane; Peripheral membrane protein; Cytoplasmic side
  Function: Cell wall formation. Catalyzes the transfer of a GlcNAc subunit on undecaprenyl-pyrophosphoryl-MurNAc-pentapeptide (lipid intermediate I) to form undecaprenyl-pyrophosphoryl-MurNAc-(pentapeptide)GlcNAc (lipid intermediate II).
  Evidence for the pathway: by sequence model
Member: Glutamate racemase, gene murI (Atu1867), UniProt Q8UE93, EC 5.1.1.3
  L-glutamate = D-glutamate [RHEA:12813]
  Function: Provides the (R)-glutamate required for cell wall biosynthesis.
  Evidence for the pathway: by sequence model
